Operon: yeaE
Species: Escherichia coli K-12 MG1655
Database: RegulonDB 14.5
Location: 1864782-1865636, reverse strand
Promoter sequences: the transcription start is the capital letter

Genes in order:
1. yeaE (b1781): methylglyoxal reductase YeaE

Transcription units:
- yeaE, from promoter yeaEp (sigma70), start -88 from yeaE, sequence cgatggtggataaatcctggactggcctgatttctaccgggatcacctacaaattctgatAatgcatctttccagggcatt; repressed by NtrC phosphorylated dimer. Weak evidence.
